# Klk1b22
Organism: Mus musculus
Protein name: Kallikrein 1-related peptidase b22

Receptors in cell-cell communication lists:
- Epor (Erythropoietin receptor): listed by NicheNet v1, OmniPath ligrecextra; predicted; PMID 10374881
- Ar (Androgen receptor): listed by NicheNet v1; predicted
- Clca2 (Calcium-activated chloride channel regulator 2): listed by NicheNet v1; predicted
- Derl1 (Derlin-1): listed by NicheNet v1; predicted
- Ngfr (Tumor necrosis factor receptor superfamily member 16): listed by OmniPath ligrecextra
- Olfr410: listed by NicheNet v1; predicted
- Olfr720: listed by NicheNet v1; predicted
- Olfr926: listed by NicheNet v1; predicted
- Pcdh1: listed by NicheNet v1; predicted
- Ryr2 (Ryanodine receptor 2): listed by NicheNet v1; predicted